Category: Formins
Organism: Homo sapiens
Source: HGNC, mainclass

Members (15):
- DAAM1, DAAM2, DIAPH1, DIAPH2, DIAPH3, FHDC1, FHOD1, FHOD3, FMN1, FMN2, FMNL1, FMNL2, FMNL3, GRID2IP, INF2